Reaction: nucleoside 5'-phosphate = a generic polynucleotide substrate + H2O
Not balanced or not checked.
Compounds:
- nucleoside 5'-phosphate (MNXM737906; chebi:16701), C5H9O6P*2, charge 0, SMILES [*][C@@H]1[C@H](O)[C@@H](COP(=O)(O)O)O[C@H]1[*]
- a generic polynucleotide substrate (MNXM95609; metacycM:Polynucleotide-Holder)
- H2O (WATER; mnx:WATER), H2O, charge 0, SMILES [H]O[H]

The same reaction in each source database:
- ModelSEED: H2O + Polynucleotide-Holder = Nucleoside-Monophosphates

Names: venom exonuclease; 3.1.15.1-RXN.c; venom phosphodiesterase
EC numbers: 3.1.15.1 (venom exonuclease)
Source identifiers: ModelSEED rxn17801
MetaNetX MNXR174248
